A lipid-related gene of Arabidopsis thaliana (LIPID MAPS Proteome Database).

Summary: Encodes a member of the PXPH-PLD subfamily of phospholipase D proteins. Regulates vesicle trafficking. Required for auxin transport and distribution and hence auxin responses. This subfamily is novel structurally different from the majority of plant PLDs by having phox homology (PX) and pleckstrin homology (PH) domains. Involved regulating root development in response to nutrient limitation. Plays a major role in phosphatidic acid production during phosphate deprivation. Induced upon Pi starvation in both shoots and roots. Involved in hydrolyzing phosphatidylcholine and phosphatidylethanolamine to produce diacylglycerol for digalactosyldiacylglycerol synthesis and free Pi to sustain other Pi-requiring processes. Does not appear to be involved in root hair patterning.
GO function: N-acylphosphatidylethanolamine-specific phospholipase D activity (IEA); phospholipase D activity (IEA)
Domains: Phospholipase D family; Phospholipase D, eukaryota; Phospholipase D-like domain; Phospholipase D/Transphosphatidylase; Pleckstrin homology domain; Pleckstrin homology-like domain

The entry described above is PLDP2, phospholipase D P2 (Arabidopsis thaliana).